PRAMEF20 (Homo sapiens): relations recorded in Comparative Toxicogenomics Database

PRAMEF20 is affected by Arsenic [PMID 25304211]; Resveratrol [PMID 23557933].